ERCC6 (Homo sapiens): relations recorded in Comparative Toxicogenomics Database
Pathway Commons computed the links between genes from records about chemicals. Many just mean that two genes share a chemical or a treatment in the cited papers.

ERCC6 catalyses a step that precedes the step catalysed by SOD2 [PMID 15964507, 16619034, 17895890, 18930813, 19265433, 21355852 and 2 more].
ERCC6 changes the state of APP [PMID 22906069, 25440059]; CASP3 [PMID 24962570, 25440059, 26712469]; CASP9 [PMID 25440059, 26712469]; CCL2 [PMID 19158351, 25440059]; H2AX [PMID 18485871, 21324906, 23555303, 23667505]; INS [PMID 16505238, 25440059]; MAFA [PMID 16505238, 25440059]; NAT1 [PMID 22835378, 25440059]; PARP1 [PMID 25440059, 26712469, 27694308]; SERPINE1 [PMID 11681624, 25440059]; TGFB1 [PMID 19268487, 25440059]; TP53.
ERCC6 controls consumption of Lasiocarpine [PMID 21324906]; NAD [PMID 25440059]; aflatoxin B1 [PMID 21324906]; diquat [PMID 25440059]; paraquat [PMID 25440059].
ERCC6 controls expression of H2AX [PMID 25136123]; SIRT1; UCP2.
ERCC6 controls production of NAD [PMID 25440059]; NADP [PMID 25440059]; NMN zwitterion [PMID 25440059]; acetyl-CoA [PMID 25440059]; nicotinamide [PMID 25440059]; superoxide [PMID 25440059].
ERCC6 has its state changed by AQP7 [PMID 11972053, 32406909]; AQP9 [PMID 11972053, 19341753, 32406909]; AS3MT [PMID 28537708, 32406909]; CTSL [PMID 23968587, 32406909]; GSTO1 [PMID 16930657, 32406909]; PNP [PMID 12928150, 19248796, 32406909]; SLCO1B1 [PMID 16479312, 32406909].
ERCC6 is affected by 1-chloro-2,4-dinitrobenzene; 17beta-estradiol [PMID 22082530]; 2,3,7,8-tetrachlorodibenzodioxine [PMID 20106945]; 3-aminobenzamide [PMID 25440059]; 3-hydroxybutyric acid [PMID 25440059]; 3-methylcholanthrene [PMID 20348232]; 5-aza-2'-deoxycytidine [PMID 22082530]; 6-chloro-2,3,4,9-tetrahydro-1H-carbazole-1-carboxamide [PMID 25440059]; Arsenic [PMID 21235219]; FR900359 [PMID 37730182]; Gold [PMID 36057382]; Lactic Acid [PMID 30851411]; N-benzyloxycarbonyl-L-leucyl-L-leucyl-L-leucinal [PMID 25440059]; NAD [PMID 25440059]; NU 1025 [PMID 25440059]; acrolein [PMID 32699268]; aflatoxin B1 [PMID 27153756, 30157460]; alpha-pinene [PMID 32699268]; arsenite(3-) [PMID 32406909]; benzo[a]pyrene [PMID 20064835, 28461126, 30157460]; caffeine [PMID 35688186]; cannabidiol [PMID 36519830]; copper(II) sulfate [PMID 19549813]; doxorubicin [PMID 29803840]; formaldehyde [PMID 20655997].
ERCC6 is affected by methylisothiazolinone [PMID 31629900]; ozone [PMID 32699268]; urethane [PMID 28818685]; valproic acid [PMID 29154799]; veliparib [PMID 25136123]; volatile organic compound [PMID 32699268].
ERCC6 is in a complex with AHR; G3BP1.